One subsystem of Published model iRS605_fixed, a genome-scale metabolic model of an organism that the file does not name: 5 reactions.
The model file names no subsystems; reactions are grouped by the subsystem or pathway that their identifiers have in BiGG, VMH, KEGG or MetaCyc, so a group may be only a fragment of its pathway.

1. malate synthase, EC 2.3.3.9
   Acetyl-CoA + Glyoxylate + H2O -> CoA + H+ + L-Malate  (cytosol)

2. malic enzyme (NADP), EC 1.1.1.40
   L-Malate + NADP+ -> CO2 + NADPH + Pyruvate  (cytosol)

3. inorganic diphosphatase, EC 3.6.1.1
   H2O + Diphosphate -> H+ + 2 Phosphate  (cytosol)

4. phosphoenolpyruvate carboxylase, EC 4.1.1.31
   CO2 + H2O + Phosphoenolpyruvate -> H+ + Oxaloacetate + Phosphate  (cytosol)

5. phosphoenolpyruvate carboxykinase, EC 4.1.1.49
   ATP + Oxaloacetate -> ADP + CO2 + Phosphoenolpyruvate  (cytosol)

Subsystem: Anaplerotic Reactions